The Cholesterol Uptake Protein (ChUP) or Double Stranded RNA Uptake Family (TC 1.A.79)
============================================================

Transporter Classification Database family. Class 1: Channels/Pores; subclass 1.A: α-Type Channels. 13 transport systems.

1.A.79.1.1  The dsRNA transporter, SID-1 (Systematic RNA interference defective-1). Sid1 forms a gated transmembrane channel (Shih and Hunter 2011). It may function together with or be regulated by Sid-2, a metal-dependent nucleic acid binding protein (Q9GZC9) (McEwan et al. 2012), Sid-3, a tyrosyl protein kinase (Q10925), named Cdc-42-associated kinase, Ack, in mammals (Jose et al. 2012) and Sid-5 (Q19443) which co-localizes with RAB-7 (Q23146) and RLP-1 (Q11117). Endocytosis may play a role in dsRNA uptake. In Caenorhabditis elegans, inter-cellular transport of the small non-coding RNA causing systemic RNAi is mediated by the transmembrane protein SID1, encoded by the sid1 gene in the systemic RNAi defective (sid) loci. SID1 shares structural and sequence similarity with cholesterol uptake protein 1 (CHUP1) and is classified as a member of the ChUP family. Although systemic RNAi is not an evolutionarily conserved process, the sid gene products are found across the animal kingdom, suggesting the existence of other novel gene regulatory mechanisms mediated by small non-coding RNAs (Navratna et al. 2024).
Example: SID-1 of Caenorhabditis elegans (AAF98593) [Animals, plants]
Substrates: double-stranded RNA
Protein: sid-1 (Q9GZC8) - Systemic RNA interference defective protein 1 - Caenorhabditis elegans - 11 TMS - Membrane / Multi-pass membrane protein
PMIDs: 11834782, 9851916, 12970568, 17761667

1.A.79.1.2  The human SIDT1 protein (Duxbury et al. 2005; Pratt et al. 2012). This protein as well as SidT2 may be cholesterol transporters (Méndez-Acevedo et al. 2017), although they are annotated as RNA transporters, in accordance with several earlier publications. Morreover, SIDT1 localizes to endolysosomes and mediates double-stranded RNA transport into the cytoplasm (Nguyen et al. 2019). SIDT1 plays a key role in type I IFN responses to nucleic acids in plasmacytoid dendritic cells and mediates the pathogenesis of an imiquimod-induced psoriasis model (Morell et al. 2022). SIDT1-dependent absorption in the stomach mediates host uptake of dietary and orally administered microRNAs (Chen et al. 2021). The structure of the human systemic RNAi defective transmembrane protein 1 (hSIDT1) has revealed the conformational flexibility of its lipid binding domain (Navratna et al. 2023). Several subgroups of the family have been identified as cognate endopeptidases for four protein-sorting signals processed by a previously unknown machinery. Sorting signals with newly identified processing enzymes include MYXO-CTERM and three novel ones (Haft 2024). N-glycosylation is required for its functional role in SIDT1-mediated RNA uptake (Yang et al. 2024). The structure of recombinant human SIDT1 has been solved revealing that the extra-cytosolic domain of hSIDT1 adopts a double jelly roll fold, and the transmembrane domain exists as two modules - a flexible lipid binding domain and a rigid transmembrane domain core. These structural analyses provide insights into the inherent conformational dynamics within the lipid binding domain in ChUP family members (Navratna et al. 2024). Cryo-EM analysis revealed that human SID-1 transmembrane family member 1 dynamics underlie lipid hydrolytic activity (Hirano et al. 2024). Cryo-EM structures of human SID-1 reveal implications for their low-pH-dependent RNA transport activity (Zheng et al. 2024). New structure-dynamic clues underlie the regulatory diversity among tissue-specific NCX variants (Giladi et al. 2024). N-glycosylation plays a functional role in SIDT1-mediated RNA uptake (Yang et al. 2024).
Example: SIDT1 of Homo sapiens (Q9NXL6) [Animals]
Substrates: cholesterol, double-stranded RNA
Protein: SIDT1 (Q9NXL6) - SID1 transmembrane family member 1 - Homo sapiens (Human) - 11 TMS - Membrane / Multi-pass membrane protein
OMIM: 606816
PMIDs: 14702039, 16641997, 15489334

1.A.79.1.3  Lysosomal systemic RNA interference defective protein-2, (systemic RNAi-defective (SID)) SidT2 of 832 aas and 12 TMSs in a 1 (N-terminal) + 1 (at residue 300) + 10 TMS arrangement. It increases the uptake of exogenous dsRNA and DNA (Aizawa et al. 2016). RNA and DNA are directly taken up by lysosomes in an ATP-dependent manner and degraded. SIDT2 has been reported to mediate RNA translocation during RNA autophagy and DNA translocation during DNA autophagy. Knockdown of Sidt2 inhibited, up to ~50%, total RNA degradation at the cellular level, independently of macroautophagy (Aizawa et al. 2016). RNA autophagy plays a role in constitutive cellular RNA degradation. SIDT2 also takes up single stranded oligonucleotides into cells (Takahashi et al. 2017). Contu et al. 2017 showed that three cytosolic YXXPhi motifs in SIDT2 are required for the lysosomal localization of SIDT2, and that SIDT2 interacts with adaptor protein complexes AP-1 and AP-2. On the other hand, Méndez-Acevedo et al. 2017 reported that this protein and SIDT1 transport cholesterol and not RNA. SIDT2 and RNautophagy promote tumor development (Nguyen et al. 2019). The cytosolic domain of SIDT2 carries an arginine-rich motif that binds to RNA/DNA and is important for the direct transport of nucleic acids into lysosomes (Hase et al. 2020). SIDT2 influences the three inflammatory signal pathways, eventually leading to damage of glomerular mesangial cells in mice (Sun et al. 2020). The variant rs1784042 of the SIDT2 gene is associated with the metabolic syndrome through Low HDL-c levels (León-Reyes et al. 2020). SidT2 enhances glucose uptake in peripheral tissues upon insulin stimulation (Xiong et al. 2020). The LIFR-AS1/miR-31-5p/SIDT2 axis modulated the development of papillary thyroid carcinoma (PTC) (Yi et al. 2021). The cryo-EM structures of human SIDT2 forms a tightly packed dimer with extensive interactions mediated by two previously uncharacterized extracellular/luminal beta-strand-rich domains and the unique transmembrane domain (TMD) (Qian et al. 2023). The TMD of each SIDT2 protomer contains eleven TMSs), and no discernible nucleic acid conduction pathway within the TMD, suggesting that it may act as a transporter. TM3-6 and TM9-11 form a large cavity with a putative catalytic zinc atom coordinated by three conserved histidine residues and one aspartate residue lying approximately 6 Å from the extracellular/luminal surface of the membrane. SIDT2 can hydrolyze C18 ceramide into sphingosine and fatty acid with a slow rate (Qian et al. 2023). SIDT2 inhibits phosphorothioate Aantisense oligonucleotide activity by regulating cellular localization of lysosomes (Zhao et al. 2023). SIDT2 is a player in cholesterol and lipoprotein metabolism in humans (León-Mimila et al. 2021). SIDT2 increases knockdown activity of gapmer antisense oligonucleotides (Kusumoto et al. 2025).
Example: SidT2 of Homo sapiens (Q8NBJ9) [Animals]
Substrates: cholesterol, ribonucleic acid, double-stranded RNA, double-stranded DNA, single-stranded DNA
Protein: SIDT2 (Q8NBJ9) - SID1 transmembrane family member 2 - Homo sapiens (Human) - 11 TMS - Lysosome membrane / Multi-pass membrane protein
PMIDs: 10810093, 12975309, 15340161, 14702039, 16303743, 17081983, 17897319, 18669648

1.A.79.1.4  SidT2 dsRNA uptake channel of 856 aas and 12 or 13 TMSs.
Example: SidT2 of Siniperca chuatsi [Animals]
Substrates: double-stranded RNA
Protein: D6MZ58 - Systemic RNAi deficient-1 - Siniperca chuatsi (Chinese perch) - 11 TMS

1.A.79.1.5  The Cholesterol Uptake Protein ChUP-1 of 756 aas and 12 or 13 TMSs (Valdes et al., 2012).
Example: ChUP-1 of Caenorhabditis elegans (Q9GYF0) [Animals]
Substrates: cholesterol, (22E,24S)-24-methylcholesta-5,7,14,22-tetraen-3beta-ol
Protein: chup-1 (Q9GYF0) - Cholesterol uptake protein 1 - Caenorhabditis elegans - 11 TMS
PMIDs: 9851916

1.A.79.1.6  The ChUP-1 homologue, Sid1
Example: ChUP-1 homologue of Dictyostelium discoideum (B0G177) [Slime Molds]
Substrates: cholesterol
Protein: sid1 (B0G177) - Transmembrane protein - Dictyostelium discoideum (Slime mold) - 10 TMS
PMIDs: 15875012

1.A.79.1.7  Insect Sid-1 of 766 aas (Xu and Han 2008).
Example: Sid-1 of Aphis gossypii [Animals]
Substrates: double-stranded RNA
Protein: A5HJ42 - SID1-like protein - Aphis gossypii (Cotton aphid) - 11 TMS

1.A.79.1.8  Sid-1 homologue of 718 aas
Example: Sid-1 homologue of Caenorhabditis elegans [Animals]
Substrates: double-stranded RNA
Protein: Q9XXF4 - Protein Y37H2C.1 - Caenorhabditis elegans - 9 TMS

1.A.79.1.9  Systemic RNA interference deficient-1 (Sid-1) transmembrane channel for the uptake of dsRNA, involving Sid-1-like proteins A and C, SilA and SilC (Cappelle et al. 2016).
Example: SilA/C of Leptinotarsa decemlineata (Colorado potato beetle) (Doryphora decemlineata)
Substrates: double-stranded RNA
Proteins: AKE50508 - AKE50508.1 sid-1-like protein A, partial - Leptinotarsa decemlineata - 1 TMS; AKE50509 - AKE50509.1 sid-1-like protein C, partial - Leptinotarsa decemlineata - 1 TMS

1.A.79.2.1  Prokaryotic Sid-1 homologue of 258 aas
Example: Sid-1 homologue of Nitrosococcus watsoni [Proteobacteria]
Substrates: double-stranded RNA
Protein: D8KC08 - Putative uncharacterized protein - Nitrosococcus watsoni (strain C-113) - 8 TMS

1.A.79.2.2  Ceramidase domain-containing protein of 250 aas and 8 TMSs in a 1 + 2 + 4 + 1 TMS arrangement (common to other members of this family).
Example: Ceramidase domain-containing protein of Candidatus Thiodiazotropha endolucinida
Protein: WP_069121154.1 - ceramidase domain-containing protein - Candidatus Thiodiazotropha endolucinida - 8 TMS

1.A.79.2.3  Ceramidase domain-containing protein (CDCP) of 270 aas and 8 TMSs in a 1 + 2 + 4 + 1 TMS arrangement.
Example: CDCP of Shewanella woodyi
Protein: WP_082930743.1 - ceramidase domain-containing protein - Shewanella woodyi - 8 TMS

1.A.79.2.4  Alkaline phytoceramidase (AP) of 262 aas and 8 TMSs.
Example: AP of Nitrospina gracilis
Protein: M1ZDB1 - Alkaline phytoceramidase - Nitrospina gracilis (strain 3/211) - 8 TMS